beta-D-galactofuranose (cpd26521) in ModelSEED biochemistry

formula C6H12O6, charge 0, mass 180.0; SMILES OC[C@@H](O)[C@@H]1O[C@@H](O)[C@H](O)[C@H]1O; InChIKey AVVWPBAENSWJCB-DGPNFKTASA-N

MetaCyc CPD0-2485

Formed in:
- H2O [inside] + ATP [inside] + beta-D-galactofuranose [outside] => ADP [inside] + Phosphate [inside] + H+ [inside] + beta-D-galactofuranose [inside] (rxn18446, EC 3.6.3.17)
Consumed in:
- beta-D-galactofuranose <=> D-Allose (rxn41979)